Organism: Homo sapiens

Regulation collected from pathway and interaction resources:
- Binding partners, no direction known: RELA [CancerCellMap, HPRD, NetPath; PMID 14769797]

Intercellular roles and location: intracellular, plasma membrane transmembrane, receptor, transmembrane, transmembrane predicted

Target: UNC5CL
Identifier: Q8IV45
Protein name: UNC5C-like protein